MNXR188862: Sulfolipid synthase (18:1(9Z)/16:0)

Reaction: UDP + Sulfoquinovosyldiacylglycerol (1-(9Z)-octadecenoyl,2-hexadecanoyl, 18:1(9Z)/16:0) = 1,2-Diacyl-sn-glycerol (1-(9Z)-octadecenoyl,2-hexadecanoyl, 18:1(9Z)/16:0) + UDP-alpha-D-6-sulfoquinovose
Not balanced or not checked.

The same reaction in each source database:
- BiGG SQDGS1819Z160 (Sulfolipid synthase (18:1(9Z)/16:0)): H+ + Sulfoquinovosyldiacylglycerol (1-(9Z)-octadecenoyl,2-hexadecanoyl, 18:1(9Z)/16:0) + UDP C9H11N2O12P2 = 1,2-Diacyl-sn-glycerol (1-(9Z)-octadecenoyl,2-hexadecanoyl, 18:1(9Z)/16:0) + UDP-6-sulfoquinovose
- ModelSEED rxn35090 (sulfolipid synthase (18:1(9Z)/16:0); R_SQDGS1819Z160): UDP-6-sulfoquinovose + 1,2-Diacyl-sn-glycerol (1-(9Z)-octadecenoyl,2-hexadecanoyl, 18:1(9Z)/16:0) = UDP + H+ + Sulfoquinovosyldiacylglycerol (1-(9Z)-octadecenoyl,2-hexadecanoyl, 18:1(9Z)/16:0)
